Coenzyme A biosynthesis in Caldicellulosiruptor bescii (strain ATCC BAA-1888 / DSM 6725 / KCTC 15123 / Z-1320) (Anaerocellum thermophilum)

Class: Cofactor biosynthesis

Sub-pathway: CoA from (R)-pantothenate
Step 4 of 5: Phosphopantetheine adenylyltransferase, gene coaD (Athe_1227), UniProt B9MRM3, EC 2.7.7.3
  (R)-4'-phosphopantetheine + ATP + H(+) = 3'-dephospho-CoA + diphosphate [RHEA:19801]
  Cofactors: Mg(2+)
  Location: Cytoplasm
  Function: Reversibly transfers an adenylyl group from ATP to 4'-phosphopantetheine, yielding dephospho-CoA (dPCoA) and pyrophosphate.
  Evidence for the pathway: by sequence model
